Ortholog: cytokinesis protein
KEGG ortholog K11238
Symbol: BNI1

Pathways
MAPK signaling pathway - yeast (map04011)

Functional classification
KEGG Orthology (KO) > Brite Hierarchies > Protein families: genetic information processing > Mitochondrial biogenesis
Mitochondrial biogenesis > Mitochondrial quality control factors > Mitochondrial dynamics > Actin cytoskeleton organization

Genes in model organisms
Saccharomyces cerevisiae (budding yeast): BNI1
Schizosaccharomyces pombe (fission yeast): for3, cdc12

Cross-references
GO: 0005519 0005522

References
Lee L et al. Control of mitotic spindle position by the Saccharomyces cerevisiae formin Bni1p. J Cell Biol 144:947-61 (1999) doi:10.1083/jcb.144.5.947
